Calcitriol
Bos taurus, Comparative Toxicogenomics Database, MeSH D002117

Calcitriol results in increased expression of mRNA:
- CYP24A1 (PMID 17302875)

Calcitriol results in decreased expression of mRNA:
- PTH (PMID 17302875)

Calcitriol results in decreased expression of protein:
- PTH (PMID 17302875)

Calcitriol results in decreased secretion of protein:
- PTH (PMID 16221703)

Calcitriol affects the expression of mRNA:
- S100G (PMID 16490722)

Interactions in context:
- Calcitriol promotes the reaction [beta-glycerophosphoric acid results in decreased expression of COL11A1 mRNA] (PMID 17171500)
- Calcitriol promotes the reaction [beta-glycerophosphoric acid results in decreased expression of COL1A2 mRNA] (PMID 17171500)
- Calcitriol promotes the reaction [Ketoconazole results in increased expression of CYP24A1 mRNA] (PMID 17302875)
- Ketoconazole promotes the reaction [Calcitriol results in increased expression of CYP24A1 mRNA] (PMID 17302875)
- [beta-glycerophosphoric acid co-treated with Calcitriol] results in decreased expression of FRZB mRNA (PMID 17171500)
- Calcitriol promotes the reaction [beta-glycerophosphoric acid results in increased expression of IL6 mRNA] (PMID 17171500)
- Calcitriol promotes the reaction [beta-glycerophosphoric acid results in decreased expression of MGP mRNA] (PMID 17171500)
- Calcitriol promotes the reaction [Ketoconazole results in decreased expression of PTH mRNA] (PMID 17302875)
- Calcitriol promotes the reaction [Ketoconazole results in decreased expression of PTH protein] (PMID 17302875)
- Ketoconazole promotes the reaction [Calcitriol results in decreased expression of PTH mRNA] (PMID 17302875)
- Ketoconazole promotes the reaction [Calcitriol results in decreased expression of PTH protein] (PMID 17302875)
- Calcitriol promotes the reaction [beta-glycerophosphoric acid results in decreased expression of SPARC mRNA] (PMID 17171500)
- [beta-glycerophosphoric acid co-treated with Calcitriol] results in increased expression of SPP1 mRNA (PMID 17171500)
